di-(9Z)-octadecenoylglycerol (cpd40654) in ModelSEED biochemistry

formula C21H38O4R2, charge 0; SMILES *OCC(COC(=O)CCCCCCC/C=C\CCCCCCCC)O*

Synonyms: DG 18:1(9Z)_18:1(9Z); DG[18:1(omega-9)/18:1(omega-9)]

ChEBI 75945

Formed in:
- H2O + Glycerol trioleate <=> H+ + Oleate + di-(9Z)-octadecenoylglycerol (rxn50836)
- Retinol + Glycerol trioleate <=> all-trans-retinyl 9Z-octadecenoate + di-(9Z)-octadecenoylglycerol (rxn51102)
- 1-Oleylglycerol + 1,2-(9Z-octadecenoyl)-sn-glycero-3-phosphocholine <=> 1-Oleoylglycerophosphocholine + di-(9Z)-octadecenoylglycerol (rxn51878)
Consumed in:
- Oleoyl-CoA + di-(9Z)-octadecenoylglycerol <=> CoA + Glycerol trioleate (rxn52153)
- H2O + di-(9Z)-octadecenoylglycerol <=> H+ + Oleate + (9Z-octadecenoyl)-glycerol (rxn52522)